# PHAF1
Organism: Homo sapiens
Identifier: Q9BSU1
Protein name: Phagosome assembly factor 1

Regulation collected from pathway and interaction resources:
1. FOXP3 (Forkhead box protein P3) regulates transcription of PHAF1 [HTRIdb; PMID 20554955]
2. Binding partners, no direction known: ATXN3 [HPRD, IntAct, Lit-BM-17, SPIKE; PMID 16713569, 32814053, 17145710]; BCAS3 [HINT, IntAct; PMID 33961781, 31515488]; TOLLIP [HuRI, IntAct; PMID 32296183]

Intercellular roles and location: intracellular